MNXR130717: alpha-glucosidase

Reaction: alpha-D-glucose (MNXM1105027) + keto-D-fructose (MNXM1363863) = 6-O-alpha-D-glucopyranosyl-beta-D-fructofuranose (MNXM731238) + H2O (WATER)
Mass and charge balanced.
EC numbers: 3.2.1.20 (alpha-glucosidase)

The same reaction in each source database:
- SABIO-RK 11700: H2O + Palatinose = alpha-D-Glucose + D-Fructose
